Organism: Saccharomyces cerevisiae S288C
Source: Saccharomyces Genome Database

Targets (40):
- YNCB0013W (tQ(UUG)B), tRNA-Gln: microarray RNA expression level
- YNCE0014W (tQ(UUG)E1), tRNA-Gln: chromatin immunoprecipitation-chip
- YRO2 (YBR054W), Yro2p: microarray RNA expression level
- GLK1 (YCL040W), glucokinase: microarray RNA expression level
- HSP30 (YCR021C), Hsp30p: microarray RNA expression level
- STP4 (YDL048C), Stp4p: microarray RNA expression level
- GPI17 (YDR434W), GPI-anchor transamidase GPI17: chromatin immunoprecipitation-chip
- YHP1 (YDR451C), Yhp1p: chromatin immunoprecipitation-chip
- PPN1 (YDR452W), endopolyphosphatase: chromatin immunoprecipitation-chip
- CAJ1 (YER048C), Caj1p: chromatin immunoprecipitation-chip
- ARG5,6 (YER069W), bifunctional acetylglutamate kinase/N-acetyl-gamma-glutamyl-phosphate reductase: chromatin immunoprecipitation-chip; microarray RNA expression level
- SPI1 (YER150W), Spi1p: microarray RNA expression level
- BUD27 (YFL023W), prefoldin-like protein: chromatin immunoprecipitation-chip
- EPL1 (YFL024C), Epl1p: chromatin immunoprecipitation-chip
- TPO2 (YGR138C), spermine transporter: microarray RNA expression level
- SOL4 (YGR248W), 6-phosphogluconolactonase SOL4: microarray RNA expression level
- RIE1 (YGR250C), Rie1p: microarray RNA expression level
- NRE1 (YIR035C), sepiapterin reductase family protein: microarray RNA expression level
- NET1 (YJL076W), Net1p: microarray RNA expression level
- ARG3 (YJL088W), ornithine carbamoyltransferase: chromatin immunoprecipitation-chip; microarray RNA expression level
- YKL097C, uncharacterized protein: microarray RNA expression level
- YEH1 (YLL012W), sterol esterase: microarray RNA expression level
- YLR297W, uncharacterized protein: microarray RNA expression level
- CAR2 (YLR438W), ornithine-oxo-acid transaminase: microarray RNA expression level
- TSL1 (YML100W), trehalose 6-phosphate synthase/phosphatase complex subunit: microarray RNA expression level
- EIS1 (YMR031C), Eis1p: chromatin immunoprecipitation-chip
- HOF1 (YMR032W), formin-binding protein HOF1: chromatin immunoprecipitation-chip
- GAD1 (YMR250W), glutamate decarboxylase GAD1: microarray RNA expression level
- SNI445 (YNL050C), ribosome assembly factor SNI445: chromatin immunoprecipitation-chip
- YGP1 (YNL160W), Ygp1p: microarray RNA expression level
- NOG2 (YNR053C), putative GTPase NOG2: microarray RNA expression level
- ARG1 (YOL058W), argininosuccinate synthase: microarray RNA expression level
- ARG8 (YOL140W), acetylornithine transaminase: chromatin immunoprecipitation-chip; microarray RNA expression level
- MRPL23 (YOR150W), mitochondrial 54S ribosomal protein uL13m MRPL23: microarray RNA expression level
- TPO4 (YOR273C), Tpo4p: microarray RNA expression level
- YOR302W, uncharacterized protein: microarray RNA expression level
- CPA1 (YOR303W), carbamoyl-phosphate synthase (glutamine-hydrolyzing) CPA1: microarray RNA expression level
- CIP1 (YPL014W), Cip1p: microarray RNA expression level
- CAR1 (YPL111W), arginase: microarray RNA expression level
- CUP9 (YPL177C), Cup9p: chromatin immunoprecipitation-chip

Regulator: ARG80
Regulator gene: YMR042W, Arg80p
